Enzyme: MED12
Organism: Homo sapiens
Modification: phosphorylation
Protein name: Mediator of RNA polymerase II transcription subunit 12

Substrates and sites (the sources may list a subunit or partner of the modifying enzyme):
- CCNH: Ser304 [SIGNOR; PMID 10993082]
- E2F1: Ser375 [SIGNOR; PMID 18794899, 22945643]
- H3-3B: Ser11 [SIGNOR; PMID 18418385]
- H3-4: Ser11 [SIGNOR; PMID 18418385]
- H3C3: Ser11 [SIGNOR; PMID 18418385]
- SMAD1: Ser187 [PhosphoSite, SIGNOR, phosphoELM; PMID 19914161]; Ser195 [HPRD, PhosphoSite, SIGNOR, phosphoELM; PMID 19914161, 19914168]; Ser206 [HPRD, PhosphoSite, SIGNOR, phosphoELM; PMID 19914161]; Ser214 [HPRD, PhosphoSite, SIGNOR, phosphoELM; PMID 19914161, 19914168]
- SMAD3: Thr179 [SIGNOR; PMID 19914161]; Ser208 [HPRD, PhosphoSite, SIGNOR, phosphoELM; PMID 19914161]; Ser213 [SIGNOR; PMID 19914161, 19914168]
- STAT1: Ser727 [PhosphoSite, REACH, RLIMS-P, SIGNOR, Sparser; PMID 23352233, 24069555, 24088064, 24139904, 26182352, 28139375, 28448849, 28805801, 29239838, 31248103, 31495563, 31552016, 31717492, 34155388]